MNXR109438: R05265

Reaction: nitrite (MNXM107) + benzene-1,2,4-triol (MNXM722) + H2O (WATER) = 4-nitrocatechol (MNXM1982) + O2 (MNXM735438)
Not balanced or not checked.
Compounds:
- nitrite (MNXM107; chebi:16301), NO2, charge -1, SMILES O=N[O-]
- benzene-1,2,4-triol (MNXM722; chebi:16971), C6H6O3, charge 0, SMILES OC1=CC=C(O)C(O)=C1
- H2O (WATER; mnx:WATER), H2O, charge 0, SMILES [H]O[H]
- 4-nitrocatechol (MNXM1982; chebi:57730), C6H4NO4, charge -1, SMILES O=[N+]([O-])C1=CC=C([O-])C(O)=C1
- O2 (MNXM735438; chebi:15379), O2, charge 0, SMILES O=O
EC numbers: 1.14.-.-

The same reaction in each source database:
- KEGG R05265: 4-Nitrocatechol + Oxygen + 3 H+ <=> Benzene-1,2,4-triol + Nitrite + H2O
- ModelSEED rxn03577 (R05265): O2 + 4 H+ + 4-Nitrocatechol = H2O + Nitrite + Hydroxyquinol
